MNXR166400: reaction in the MetaNetX namespace

Reaction: urea + H(+) = isocyanate + NH4(+)
Mass and charge balanced.

The same reaction in each source database:
- Rhea 25338: urea + H(+) = isocyanate + NH4(+)
